Transport systems of one family in the Transporter Classification Database (Putative transport proteins).

UP of 168 aas and 4 TMSs
Example: UP of Lokiarchaeum sp. GC14-75
Protein: KKK41341 - KKK41341.1 hypothetical protein Lokiarch_44000 - Lokiarchaeum sp. GC14_75 - 4 TMS

Uncharacterized protein of 172 aas and 5 TMSs
Example: UP of Candidatus Lokiarchaeota archaeon (sediment metagenome)
Protein: TFF95724.1 - hypothetical protein EU547_07215 - Candidatus Lokiarchaeota archaeon - 5 TMS

Uncharacterized protein of 183 aas and 4 TMSs.
Example: UP of Candidatus Lokiarchaeota archaeon (sediment metagenome)
Protein: TFG21991.1 - hypothetical protein EU529_11910 - Candidatus Lokiarchaeota archaeon - 4 TMS

Uncharacterized protein of 125 aas and 4 TMSs.
Example: UP of Candidatus Lokiarchaeota archaeon (sediment metagenome)
Protein: TFG20544.1 - hypothetical protein EU530_02985 - Candidatus Lokiarchaeota archaeon - 3 TMS

The entry described above is The Lokiarchaeota-specific 4 TMS Protein (Lok4P) Family (TC 9.B.340).